MNXR135507: R06637

Reaction: butanoyl-CoA + 7 malonyl-CoA = 7 CO2 + 3,5,7,9,11,13,15-Heptaoxo-octadecanoyl-[acp] + 7 CoA
Not balanced or not checked.
Compounds:
- butanoyl-CoA (MNXM1104300; chebi:57371), C25H38N7O17P3S, charge -4, SMILES CCCC(=O)SCCNC(=O)CCNC(=O)[C@H](O)C(C)(C)COP(=O)([O-])OP(=O)([O-])OC[C@H]1O[C@@H](N2C=NC3=C2N=CN=C3N)[C@H](O)[C@@H]1OP(=O)([O-])[O-]
- malonyl-CoA (MNXM1106093; chebi:57384), C24H33N7O19P3S, charge -5, SMILES CC(C)(COP(=O)([O-])OP(=O)([O-])OC[C@H]1O[C@@H](N2C=NC3=C2N=CN=C3N)[C@H](O)[C@@H]1OP(=O)([O-])[O-])[C@@H](O)C(=O)NCCC(=O)NCCSC(=O)CC(=O)[O-]
- CO2 (MNXM13; chebi:16526), CO2, charge 0, SMILES O=C=O
- 3,5,7,9,11,13,15-Heptaoxo-octadecanoyl-[acp] (MNXM30021; chebi:31102), C18H21O8S*, charge 0, SMILES [*]SC(=O)CC(=O)CC(=O)CC(=O)CC(=O)CC(=O)CC(=O)CC(=O)CCC
- CoA (MNXM727276; chebi:57287), C21H32N7O16P3S, charge -4, SMILES CC(C)(COP(=O)([O-])OP(=O)([O-])OC[C@H]1O[C@@H](N2C=NC3=C2N=CN=C3N)[C@H](O)[C@@H]1OP(=O)([O-])[O-])[C@@H](O)C(=O)NCCC(=O)NCCS
EC numbers: 2.3.1.-

The same reaction in each source database:
- ModelSEED rxn07127 (R06637): 7 Malonyl-CoA + Butyryl-CoA = 7 CoA + 7 CO2 + 3,5,7,9,11,13,15-Heptaoxo-octadecanoyl-[acp]
